MNXR119066: glutamate--[amino group carrier protein] ligase

Reaction: C-terminal-gamma-(L-glutamyl)-L-glutamyl group (MNXM147039) + ADP (MNXM40333) + phosphate (MNXM9) = ATP (MNXM3) + L-glutamo group (MNXM728952) + L-glutamate (MNXM741173)
Not balanced or not checked.
Compounds:
- C-terminal-gamma-(L-glutamyl)-L-glutamyl group (MNXM147039; chebi:136714), C10H12N2O7*, charge -3, SMILES [*]N[C@@H](CCC(=O)N[C@@H](CCC(=O)[O-])C(=O)[O-])C(=O)[O-]
- ADP (MNXM40333; chebi:456216), C10H12N5O10P2, charge -3, SMILES NC1=NC=NC2=C1N=CN2[C@@H]1O[C@H](COP(=O)([O-])OP(=O)([O-])[O-])[C@@H](O)[C@H]1O
- phosphate (MNXM9; chebi:43474), HO4P, charge -2, SMILES [H]OP(=O)([O-])[O-]
- ATP (MNXM3; chebi:30616), C10H12N5O13P3, charge -4, SMILES NC1=NC=NC2=C1N=CN2[C@@H]1O[C@H](COP(=O)([O-])OP(=O)([O-])OP(=O)([O-])[O-])[C@@H](O)[C@H]1O
- L-glutamo group (MNXM728952; chebi:46854), C5H8NO4*, charge 0, SMILES [*]N[C@@H](CCC(=O)O)C(=O)O
- L-glutamate (MNXM741173; chebi:29985), C5H8NO4, charge -1, SMILES [NH3+][C@@H](CCC(=O)[O-])C(=O)[O-]
EC numbers: 6.3.2.60 (glutamate--[amino group carrier protein] ligase)

The same reaction in each source database:
- MetaCyc RXN-15003: L-glutamate + an [amino-group carrier protein]-C-terminal-L-glutamate + ATP => an [amino-group carrier protein]-C-terminal-gamma-(L-glutamyl)-L-glutamate + ADP + phosphate + H+
